((1S)-1-((((1S)-1-benzyl-3-cyclopropylamino-2,3-di-oxopropyl)amino)carbonyl)-3-methylbutyl)carbamic acid 5-methoxy-3-oxapentyl ester
Rattus norvegicus, Comparative Toxicogenomics Database, MeSH C515164

Interactions in context:
- ((1S)-1-((((1S)-1-benzyl-3-cyclopropylamino-2,3-di-oxopropyl)amino)carbonyl)-3-methylbutyl)carbamic acid 5-methoxy-3-oxapentyl ester inhibits the reaction [Calcium results in increased cleavage of SPTAN1 protein] (PMID 17069801)
